MNXR102120: O antigen polymerase 17 periplasm

Reaction: Undecaprenyl-diphosphate-galactose-rhamnose-mannose-abequose (MNXM1094367) + Undecaprenyl-diphosphate-O-antigene-17x (MNXM148544) = undecaprenyl diphosphate (MNXM1364680) + Undecaprenyl-diphosphate-O-antigene-18x (MNXM148545)
Not balanced or not checked.
Compounds:
- Undecaprenyl-diphosphate-galactose-rhamnose-mannose-abequose (MNXM1094367; biggM:udcdpgalrmnmanabe)
- Undecaprenyl-diphosphate-O-antigene-17x (MNXM148544; biggM:udcdp17Oag)
- undecaprenyl diphosphate (MNXM1364680; chebi:53042), C55H92O7P2, charge 0, SMILES CC(C)=CCCC(C)=CCCC(C)=CCCC(C)=CCCC(C)=CCCC(C)=CCCC(C)=CCCC(C)=CCCC(C)=CCCC(C)=CCCC(C)=CCOP(=O)(O)OP(=O)(O)O
- Undecaprenyl-diphosphate-O-antigene-18x (MNXM148545; biggM:udcdp18Oag)

The same reaction in each source database:
- BiGG OAP17pp (O antigen polymerase 17 periplasm): H+ + Undecaprenyl diphosphate + Undecaprenyl-diphosphate-O-antigene-18x = Undecaprenyl-diphosphate-galactose-rhamnose-mannose-abequose + Undecaprenyl-diphosphate-O-antigene-17x
